One subsystem of Published model iMP429_fixed, a genome-scale metabolic model of an organism that the file does not name: 41 reactions.
The model file names no subsystems; reactions are grouped by the subsystem or pathway that their identifiers have in BiGG, VMH, KEGG or MetaCyc, so a group may be only a fragment of its pathway.

Boundary reactions, extracellular space, leaves the system: Acetate; L-Alanine; L-Arginine; L-Aspartate; L-Cysteine; Diacetyl; Ethanol; Formate; D-Galactose; Glycolaldehyde; L-Glutamine; L-Glutamate; Glycerol; L-Histidine; L-Isoleucine; L-Lactate; L-Leucine; L-Lysine; L-Methionine; oxalate(2-); L-Phenylalanine; L-Proline; L-Serine; Succinate; L-Threonine; L-Tryptophan; L-Tyrosine; L-Valine.
Boundary reactions, extracellular space, enters the system: Citrate; Nicotinate; (R)-Pantothenate; Pyridoxamine; Riboflavin; Thiamin; Urea.
Boundary reactions, extracellular space, both ways: CO2; proton; H2O; Lactose; hydrogenphosphate.
Boundary reactions, extracellular space, closed by default: O2.

Subsystem: Exchange/demand reaction